Ephrin-A5/EPHA2 functions in lens fiber cell morphogenesis (Human)
Organism: Homo sapiens
Type: Gene Ontology causal activity model
Gene products: EFNA5, EPHA2

Steps, upstream to downstream:
1. receptor ligand activity, enabled by EFNA5 [direct assay: PMID 11870224]
   input: EPHA2 [GO_REF:0000024]
   occurs in: plasma membrane [PMID 11870224]
   part of: ephrin receptor signaling pathway (part of lens fiber cell morphogenesis) [PMID 11870224]
   directly positively regulates (+) step 2 (EPHA2 ephrin receptor activity) [sequence similarity: GO_REF:0000024]

2. ephrin receptor activity, enabled by EPHA2 [direct assay: PMID 10655584]
   occurs in: plasma membrane [PMID 10655584]
   part of: ephrin receptor signaling pathway (part of lens fiber cell morphogenesis) [PMID 10655584]